Organism: Homo sapiens

Steps (the source gives no order; links and order are inferred where one step's product is used by another):

Step 1. Complex assembly
TNF R/SODD + TNF-alpha [extracellular region] -> TNF/TNF R/SODD
Where:
  TNF R/SODD = complex of SODD (BAG4), TNF R
  TNF R = any of TNF receptor superfamily member 1A (TNFRSF1A)
  TNF/TNF R/SODD = complex of SODD (BAG4), TNF R, TNF-alpha
Followed by: step 2

Step 2. Complex assembly
RIP (RIPK1) + RAIDD (CRADD) + cIAP (BIRC3) + TRADD + MADD + TNF/TNF R/SODD + TRAF2 -> SODD (BAG4) + TNF/TNF R/TRADD/MADD/cIAP/RIP/TRAF2/RAIDD
Where:
  TNF/TNF R/TRADD/MADD/cIAP/RIP/TRAF2/RAIDD = complex of cIAP (BIRC3), MADD, TNF R, RIP (RIPK1), RAIDD (CRADD), TRADD, TNF-alpha, TRAF2
Followed by: step 5, step 3, step 7, step 8

Step 3.
N-SMase (NSMAF) -> N-SMase (NSMAF) {active}
Catalyst: TNF/TNF R/TRADD/MADD/cIAP/RIP/TRAF2/RAIDD
Followed by: step 4

Step 4.
sphingomyelin -> ceramide
Catalyst: N-SMase (NSMAF) {active}
Followed by: step 10, step 17, step 20, step 14

Step 5. Complex assembly
FADD/Caspase 8 -> Caspase 8 (CASP8) {active} + FADD
Catalyst: TNF/TNF R/TRADD/MADD/cIAP/RIP/TRAF2/RAIDD
Where:
  FADD/Caspase 8 = complex of Caspase 8 (CASP8), FADD
Followed by: step 6

Step 6.
Caspase 8 (CASP8) {active} -> Caspase 8 (CASP8)
Catalyst: NF-kappa-B {form 2} [cytoplasm]
Where:
  NF-kappa-B {form 2} = complex of p50, RELA

Step 7.
A-SMase (SMPD1) -> A-SMase (SMPD1) {active}
Catalyst: TNF/TNF R/TRADD/MADD/cIAP/RIP/TRAF2/RAIDD

Step 8.
NIK (MAP4K4) -> NIK (MAP4K4) {active}
Catalyst: TNF/TNF R/TRADD/MADD/cIAP/RIP/TRAF2/RAIDD

Step 9.
sphingomyelin -> ceramide
Catalyst: A-SMase (SMPD1) {active}
Followed by: step 10, step 17, step 20, step 14

Step 10.
CAPK (KSR1) -> CAPK (KSR1) {active}
Catalyst: ceramide
Followed by: step 11

Step 11.
RAF1 -> RAF1 {active}
Catalyst: CAPK (KSR1) {active}
Followed by: step 12

Step 12.
MEK2 (MAP2K2) + MEK1 (MAP2K1) -> MEK1 (MAP2K1) {active} + MEK2 (MAP2K2) {active}
Catalyst: RAF1 {active}
Followed by: step 13

Step 13.
ERK1 (MAPK3) + ERK2 (MAPK1) -> ERK1 (MAPK3) {active} + ERK2 (MAPK1) {active}
Compartment: cytoplasm
Catalyst: MEK1 (MAP2K1) {active} | MEK2 (MAP2K2) {active}

Step 14.
MEKK1 (MAP3K1) -> MEKK1 (MAP3K1) {active}
Catalyst: ceramide
Followed by: step 15, protein ubiquitination

Step 15.
MKK4 (MAP2K4) -> MKK4 (MAP2K4) {active}
Catalyst: MEKK1 (MAP3K1) {active}
Followed by: step 16

Step 16.
JNK (MAPK8) -> JNK (MAPK8) {active}
Catalyst: MKK4 (MAP2K4) {active}

Step 17.
BAX -> BAX {active}
Catalyst: ceramide
Followed by: step 18, step 19

Step 18. Transport
cytochrome C (CYCS) -> cytochrome C (CYCS) [cytoplasm]
Catalyst: BAX {active}

Step 19. Transport
AIF (AIFM1) -> AIF (AIFM1) [cytoplasm]
Catalyst: BAX {active}

Step 20.
BAD -> BAD {active}
Catalyst: ceramide
Followed by: step 21, step 22

Step 21. Transport
AIF (AIFM1) -> AIF (AIFM1) [cytoplasm]
Catalyst: BAD {active}

Step 22. Transport
cytochrome C (CYCS) -> cytochrome C (CYCS) [cytoplasm]
Catalyst: BAD {active}

Step 23.
IKKs -> IKKs {active}
Catalyst: NIK (MAP4K4)
Where:
  IKKs = any of IKK-beta (IKBKB), IKK-alpha (CHUK), IKK3 (IKBKG)
  IKKs {active} = any of IKK-beta (IKBKB), IKK-alpha (CHUK), IKK3 (IKBKG)
Followed by: protein ubiquitination

Step 24. Transport
cytochrome C (CYCS) -> cytochrome C (CYCS) [cytoplasm]
Inhibited by: BCL-2 (BCL2)

Step 25. Transport
AIF (AIFM1) -> AIF (AIFM1) [cytoplasm]
Inhibited by: BCL-2 (BCL2)

Step 26.
A-SMase (SMPD1) -> A-SMase (SMPD1) {active}
Activated by: the process response to heat

Step 27.
A-SMase (SMPD1) -> A-SMase (SMPD1) {active}
Activated by: the process response to UV

Step 28.
A-SMase (SMPD1) -> A-SMase (SMPD1) {active}
Activated by: the process response to hydrogen peroxide

Step 29.
A-SMase (SMPD1) -> A-SMase (SMPD1) {active}
Activated by: the process response to radiation

Members (32): AIFM1, BAD, BAG4, BAX, BCL2, BIRC3, CASP8, CHUK, CRADD, CYCS, FADD, IKBKB, IKBKG, KSR1, MADD, MAP2K1, MAP2K2, MAP2K4, MAP3K1, MAP4K4, MAPK1, MAPK3, MAPK8, NSMAF, RAF1, RELA, RIPK1, SMPD1, TNF, TNFRSF1A, TRADD, TRAF2

Pathway: ceramide signaling pathway
BioCarta (as imported by the Pathway Interaction Database) ceramidepathway

Outcomes:
- protein ubiquitination: activated by: IKKs {active}